Fosphenytoin (Antiarrhythmic) Action Pathway
Source: PathBank, through Pathway Commons. Organism: Homo sapiens.
These relations were computed from reaction records, so a cited paper may support only one of the underlying steps.

Relations between its molecules:
Each of ABCC8, ABCC9, KCNA5, KCND3, KCNE1, KCNE2, KCNH2, KCNIP2, KCNJ11, KCNJ2, KCNJ3, KCNJ4, KCNJ5, KCNJ8, KCNK1, KCNQ1 catalyses a step that precedes the step catalysed by ATP1A1, ATP1A2, ATP1A3, ATP1A4, ATP1B1, ATP1B2, ATP1B3, FXYD2 [PMID 2430951, 2477373, 2559024, 2838329, 8798450, 8918259 and 64 more]; HCN4.
Each of ALG10B, SNTA1, SNTB1, SNTB2 catalyses a step that precedes the step catalysed by ATP1A1, ATP1A2, ATP1A3, ATP1A4, ATP1B1, ATP1B2, ATP1B3, FXYD2, HCN4.
Each of ATP1A1, ATP1A2, ATP1A3, ATP1A4, ATP1B1, ATP1B2, ATP1B3, FXYD2 catalyses a step that precedes the step catalysed by ABCC8, ABCC9, KCNA5, KCND3, KCNE1, KCNE2, KCNH2, KCNIP2, KCNJ11, KCNJ2, KCNJ3, KCNJ4, KCNJ5, KCNJ8, KCNK1, KCNQ1 [PMID 2430951, 2477373, 2559024, 2838329, 8798450, 8918259 and 64 more]; ALG10B, SNTA1, SNTB1, SNTB2; DLG1, SCN5A, SCNN1A, SCNN1B, SCNN1D, SCNN1G [PMID 1309946, 1325650, 2430951, 2477373, 2559024, 2838329 and 51 more]; SLC8A1 [PMID 1374913, 2430951, 2477373, 2559024, 2838329, 8021246 and 12 more].
Each of CACNA1C, CACNA2D2, CACNB1, TRPV5 catalyses a step that precedes the step catalysed by RYR2; SLC8A1 [PMID 1309948, 1374913, 2457808, 2844759, 5961668, 6218823 and 54 more].
Each of CACNA1G, CACNA1H catalyses a step that precedes the step catalysed by RYR2, SLC8A1.
Each of DLG1, SCN5A, SCNN1A, SCNN1B, SCNN1D, SCNN1G catalyses a step that precedes the step catalysed by ATP1A1, ATP1A2, ATP1A3, ATP1A4, ATP1B1, ATP1B2, ATP1B3, FXYD2 [PMID 1309946, 1325650, 2430951, 2477373, 2559024, 2838329 and 51 more]; HCN4.
HCN4 catalyses a step that precedes the step catalysed by ABCC8, ALG10B, DLG1, KCNA5, KCND3, KCNE1, KCNE2, KCNH2, KCNIP2, KCNJ2, KCNJ3, KCNJ4, KCNJ5, KCNJ8, KCNK1, KCNQ1, SCN5A, SCNN1A, SCNN1B, SCNN1D, SCNN1G, SLC8A1, SNTA1, SNTB1, SNTB2; ABCC9, KCNJ11 [PMID 9023774, 9230439, 9452476, 9831708, 10025409, 10219239 and 55 more].
SLC8A1 catalyses a step that precedes the step catalysed by ATP1A1, ATP1A2, ATP1A3, ATP1A4, ATP1B1, ATP1B2, ATP1B3, FXYD2 [PMID 1374913, 2430951, 2477373, 2559024, 2838329, 8021246 and 12 more]; CACNA1C, CACNA2D2, CACNB1, TRPV5 [PMID 1309948, 1374913, 2457808, 2844759, 5961668, 6218823 and 54 more]; CACNA1G, CACNA1H, HCN4.
Fosphenytoin is used to produce phenytoin.
Each of ABCC8, ABCC9, KCNA5, KCND3, KCNE1, KCNE2, KCNH2, KCNIP2, KCNJ11, KCNJ2, KCNJ3, KCNJ4, KCNJ5, KCNJ8, KCNK1, KCNQ1 controls transport of the chemical potassium(1+) [PMID 9023774, 9230439, 9452476, 9831708, 10025409, 10219239 and 51 more].
Each of ALG10B, DLG1 controls transport of the chemical potassium(1+).
Each of ATP1A1, ATP1A2, ATP1A3, ATP1A4, ATP1B1, ATP1B2, ATP1B3 controls transport of the chemical sodium(1+) [PMID 2430951, 2477373, 2559024, 2838329, 8798450, 8918259 and 7 more]; potassium(1+) [PMID 2430951, 2477373, 2559024, 2838329, 8798450, 8833915 and 10 more].
Each of CACNA1C, CACNA2D2 controls transport of the chemical calcium(2+) [PMID 1309948, 2457808, 2844759, 5961668, 6218823, 7641683 and 63 more].
Each of CACNA1G, CACNA1H controls transport of the chemical calcium(2+).
Each of CACNB1, TRPV5 controls transport of the chemical calcium(2+) [PMID 1309948, 2457808, 2844759, 5961668, 6218823, 8107964 and 49 more].
FXYD2 controls transport of the chemical potassium(1+), sodium(1+) [PMID 2430951, 2477373, 2559024, 2838329, 8798450, 8918259 and 7 more].
HCN4 controls transport of the chemical sodium(1+); potassium(1+) [PMID 9023774, 9230439, 9452476, 9831708, 10025409, 10219239 and 51 more].
RYR2 controls transport of the chemical calcium(2+) [PMID 2298749, 2321095, 2536303, 7588753, 8809036, 9395096 and 10 more].
Each of SCN5A, SCNN1A, SCNN1B, SCNN1D, SCNN1G controls transport of the chemical sodium(1+) [PMID 1309946, 1325650, 7720699, 8626462, 8987816, 9037075 and 38 more].
SLC8A1 controls transport of the chemical calcium(2+), sodium(1+) [PMID 1374913, 8021246, 12406570, 20298697, 26421717].
Each of SNTA1, SNTB1, SNTB2 controls transport of the chemical sodium(1+).
Found in complexes with one another: ATP1A1, ATP1A2, ATP1A3, ATP1A4, ATP1B1, ATP1B2, ATP1B3, FXYD2 [PMID 14681455, 18075585, 19542013, 21228272, 25772291, 35803952 and 1 more].
Found in complexes with one another: ABCC8, ABCC9, KCNJ11, KCNJ8 [PMID 9182806, 9382894, 9488482, 9831708, 10194514, 14681455 and 6 more].
Found in complexes with one another: SCN5A, SNTA1, SNTB1, SNTB2 [PMID 14681455, 19899002, 29068540].
Found in complexes with one another: ALG10B, KCNE2, KCNH2 [PMID 10219239, 14681455].
Found in complexes with one another: CACNA1C, CACNA2D2, CACNB1.
Found in complexes with one another: CACNA1G, CACNA1H.
Found in complexes with one another: DLG1, KCNA5.
Found in complexes with one another: KCND3, KCNIP2.
Found in complexes with one another: KCNE1, KCNQ1 [PMID 12623297, 14681455, 20974964, 25037568].
Found in complexes with one another: KCNJ2, KCNJ4.
Found in complexes with one another: KCNJ3, KCNJ5 [PMID 9478984, 9765280, 14681455].
Found in complexes with one another: TPM1, TPM2.

Genes (45): ABCC8, ABCC9, ALG10B, ATP1A1, ATP1A2, ATP1A3, ATP1A4, ATP1B1, ATP1B2, ATP1B3, CACNA1C, CACNA1G, CACNA1H, CACNA2D2, CACNB1, DLG1, FXYD2, HCN4, KCNA5, KCND3, KCNE1, KCNE2, KCNH2, KCNIP2, KCNJ11, KCNJ2, KCNJ3, KCNJ4, KCNJ5, KCNJ8, KCNK1, KCNQ1, RYR2, SCN5A, SCNN1A, SCNN1B, SCNN1D, SCNN1G, SLC8A1, SNTA1, SNTB1, SNTB2, TPM1, TPM2, TRPV5
Small molecules (5): Fosphenytoin; calcium(2+); phenytoin; potassium(1+); sodium(1+)